Pathways and structures
Biochemical and structural explorations of α-hydroxyacid oxidases reveal a four-electron oxidative decarboxylation reaction. Hsien-Wei Yeh, et al. Acta Crystallogr D Struct Biol. 2019 Aug 1;75(Pt 8):733-742. PMC6677016, Figure 1

Pathways and structures. (a) Anabolic pathway of l-p-hydroxyphenylglycine. (b) Metabolic pathway of (R)-mandelate; MdlB is also referred to as S-­mandelate dehydrogenase (MDH). (c) Chemical structure of oxidized flavin mononucleotide (FMNox). (d) The direct conversion of mandelate to benzoate by the Y128F mutant via a four-electron oxidative decarboxylation reaction. The numbering system is shown in red for FMN and phenylpyruvate; the si-face and re-face prochirality relative to the N5 atom of the isoalloxazine ring is indicated in blue and green, respectively.
